Rationale for homocysteine removal by the administration of a full array of activated micronutrients
Micronutrients in support to the one carbon cycle for the modulation of blood fasting homocysteine in PCOS women. N. Schiuma, et al. J Endocrinol Invest. 2020;43(6):779-786. PMC7230049, F1

Rationale for homocysteine removal by the administration of a full array of activated micronutrients. The one carbon cycle is regulated by the availability of its substrates; accordingly, a wider availability of each substrate may enhance its performance. Blue background substrates: Folates, B12, chelated zinc, Vit. B2 and Vit. B3 feed homocysteine re-methylation by the folate pathway; Folates in the form of methylfolate escape possible genetic defects in the activity of DHFR and MTHFR; B12 in the form of methylcobalamin escapes possible genetic defects in the activity of MTRR. Red background substrates: Betaine and chelated zinc feed homocysteine re-methylation by the betaine pathway; Pre-formed betaine escapes possible genetic defects in the activity of CHDH and provide an excess of substrate for the BHMT reaction. Green background substrates: Vit. B6, chelated zinc and cysteines feed homocysteine transsulfuration to glutathione (GSH); Excess of cysteines downstream to CBS reaction ensure GSH production even in case of genetic defects of CBS. Key enzymes subject to genetic variability: DHFR DiHydroFolate reductase, MTHFR methylenetetrahydrofolate reductase, MTR methionine reductase (methionine synthase), MTRR methionine synthase reductase, CBS cystathionine beta synthase

Text mining of the figure suggests these Homo sapiens genes: DHFR, VIT, MTR, MTHFR, BHMT, MTRR, CHDH, CBS
